MNXR151390: alanine:proton antiport

Reaction: PMF [side 1] + L-alanine [side 2] = PMF [side 2] + L-alanine [side 1]
Mass and charge balanced. Transport between compartments.
Compounds:
- PMF (MNXM01; mnx:PMF), H, charge 1, SMILES [H+]
- L-alanine (MNXM1105732; chebi:57972), C3H7NO2, charge 0, SMILES C[C@H]([NH3+])C(=O)[O-]

The same reaction in each source database:
- MetaCyc TRANS-RXN0-469 (alanine:proton antiport): L-alanine [inside] + H+ [outside] <=> L-alanine [outside] + H+ [inside]
- ModelSEED rxn41551 (alanine:proton antiport): L-Alanine [inside] + H+ [outside] = L-Alanine [outside] + H+ [inside]
